L-tryptophan biosynthesis in Flavobacterium psychrophilum (strain ATCC 49511 / DSM 21280 / CIP 103535 / JIP02/86)

Class: Amino-acid biosynthesis

Sub-pathway: L-tryptophan from chorismate
Step 2 of 5: Anthranilate phosphoribosyltransferase, gene trpD (FP0511), UniProt A6GWZ4, EC 2.4.2.18
  N-(5-phospho-beta-D-ribosyl)anthranilate + diphosphate = 5-phospho-alpha-D-ribose 1-diphosphate + anthranilate [RHEA:11768]
  Cofactors: Mg(2+)
  Evidence for the pathway: by sequence model
Step 5 of 5: Tryptophan synthase alpha chain, gene trpA (FP0507), UniProt A6GWZ0, EC 4.2.1.20
  (1S,2R)-1-C-(indol-3-yl)glycerol 3-phosphate + L-serine = D-glyceraldehyde 3-phosphate + L-tryptophan + H2O [RHEA:10532]
  Function: The alpha subunit is responsible for the aldol cleavage of indoleglycerol phosphate to indole and glyceraldehyde 3-phosphate.
  Evidence for the pathway: by sequence model
